Caption: SCP reshaped the gut microbiota to drive a rebalancing of its mediated Trp metabolism, thereby increasing IPA levels in the colon, serum, and hippocampus. IPA alleviated colonic and neuroinflammation by activating the downstream AhR and inhibiting the NF-κB signaling pathway, while protecting hippocampal neurons and synapses. Additionally, SP restored the integrity of the intestinal barrier and BBB, mitigating disruptions in gut-brain signaling communication
Paper: Gut Microbiota-driven Tryptophan Metabolism Towards the Indole Pathway Mediates Schisandra Chinensis Polysaccharide's Alleviation of Ulcerative Colitis and Comorbid Depression via Aryl Hydrocarbon Receptor. Jiuba Zhang, et al. Int J Biol Sci. 2026;22(5). PMC12965246, F10
Pathway figure: SCP reshaped the gut microbiota to drive a rebalancing of its mediated Trp metabolism, thereby increasing IPA levels in the colon, serum, and hippocampus
